# References for The Putative Sulfate Transporter (CysZ) Family (TC 9.B.7)

Britton, P., A. Boronat, D.A. Hartley, M.C. Jones-Mortimer, H.L. Kornberg, and F. Parra. (1983). Phosphotransferase-mediated regulation of carbohydrate utilization in Escherichia coli K12: location of the gsr (tgs) and iex (crr) genes by specialized transduction. J Gen Microbiol 129: 349-356. 6302202
Byrne, C.R., R.S. Monroe, K.A. Ward, and N.M. Kredich. (1988). DNA sequences of the cysK regions of Salmonella typhimurium and Escherichia coli and linkage of the cysK regions to ptsH. J. Bacteriol. 170: 3150-3157. 3290198
Parra, F., P. Britton, C. Castle, M.C. Jones-Mortimer, and H.L. Kornberg. (1983). Two separate genes involved in sulphate transport in Escherichia coli K12. J Gen Microbiol 129: 357-358. 6341507